Pathway figure: Genes predicted to increase cardiovascular angiogenesis are strongly up‐regulated by CpG pre‐conditioning 24 h post‐I/R
Paper: Synthetic CpG oligonucleotides induce a genetic profile ameliorating murine myocardial I/R injury. Tobias Hilbert, et al. J Cell Mol Med. 2018 Jul;22(7):3397-3407. PMC6010716, Figure 3
Possible Homo sapiens genes, matched automatically to the figure's text: CEACAM1, ITCH, ITGB2, ITGAM, SET, CFB

Caption: Genes predicted to increase cardiovascular angiogenesis are strongly up‐regulated by CpG pre‐conditioning 24 h post‐I/R. (A) Network analysis of CpG ODN‐induced activation of angiogenic genes. Ingenuity Pathway Analysis was used to identify the network of regulatory genes (open labels) contributing to CpG ODN‐induced activation. (B) IL1 complex is one regulator of angiogenesis 24 h post‐I/R. Figure shows network of genes significantly induced by IL1 complex. These genes are known to increase cardiovascular angiogenesis (see also Figure A). Asterisks indicate that fold change values of replicates have been averaged
